CSF3: innate immunity interactions
Curated in InnateDB. Organism: Homo sapiens.

CSF3 interacts with CEBPA (physical association; CSF3 dna). unspecified method, PMID 14592978; electrophoretic mobility supershift assay, fibroblast, embryonic fibroblast cell line, PMID 11830484
CSF3 interacts with EGR1 (physical association; CSF3 dna). chromatin immunoprecipitation assay, prostate cancer cell line, PMID 19032775
CSF3 interacts with Rel (physical association; CSF3 dna). electrophoretic mobility supershift assay, T cell, spleen, PMID 11418664
CSF3 interacts with Rela (physical association; CSF3 dna). electrophoretic mobility supershift assay, T cell, spleen, PMID 11418664
CSF3 interacts with Sp1 (physical association; CSF3 dna). electrophoretic mobility supershift assay, T cell, spleen, PMID 11418664